Pathway figure: Schemes of feedforward loops (FFLs)
Paper: From Endogenous to Synthetic microRNA-Mediated Regulatory Circuits: An Overview. Elsi Ferro, et al. Cells. 2019 Dec;8(12):1540. PMC6952906, F2
Automatic matches of the figure's words to Drosophila melanogaster gene names (unchecked): tf, te, brm, E2f1, Ras85D, hid, ras
Automatic matches of the figure's words to Homo sapiens gene names (unchecked): TF, EGR1, PPARG, E2F1, SCAMP3, RB1, IL6
Automatic matches of the figure's words to Mus musculus gene names (unchecked): te, Egr1, Pparg, E2f1, Scamp3, Rb1, Il6, Myc, ras

Caption: Schemes of feedforward loops (FFLs). Lines ending with an arrow indicate activation, whereas T ending lines indicate repression. Simple straight lines indicate that the interaction can either be activatory or repressive. (a) On the left, the general scheme of an FFL is represented. The master regulator gene A regulates gene C both directly (left path) and indirectly (right path) through the direct regulation of gene C. The central and right schemes synthesize all possible miRNA mediated FFLs: the miRNA can either play the role of a master regulator or standing in the intermediate regulator position. (b–d) Coherent miRNA mediated feedforward loops (cFFLs): regulatory paths make an overall positive sign. In (b) and (c), the TF plays the role of the master regulator, while in (d), such a role is assumed by the miRNA. (e,f) Incoherent miRNA mediated feed-forward loops (iFFLs): regulatory paths make an overall negative sign. In (e), the TF acts as the master regulator by activating both the miRNA and the target; in (f), the master regulator is the miRNA that represses both its targets. One of the targets then represses the other one. (g–j) Experimental examples of miRNA mediated cFFLs. (g) Two FFLs regulating the “all-or-none” expression of two groups of type 1 specific genes in human epithelial tumour cells. Adapted from []. (h) FFL mediated by miR-27a/b-3p regulating the expression of two target genes (PPARG and SCAMP3) in adipogenesis. The expression of PPARG upregulates SCAMP3. Adipogenesis has been found to be positively regulated by PPARG (grey arrow) and negatively regulated by PPARG (T-ended grey line). Adapted from []. (i) miRNA mediated FFL that fine tunes G0/G1-S transition during the cell cycle: the miR-17 family regulates both E2F1 and RB1, whose expression inhibits E2F1. Adapted from []. (j) Oncogenic transformation is regulated by miRNA let-7 through a cFFL: NF-B regulates IL6 directly and indirectly through let-7. A feedback is present between IL6 and NF-B. Adapted from []. (k–m) Experimental examples of miRNA mediated incoherent feed-forward loops (iFFLs). (k) iFFL that controls proliferative signal: the proto-oncogene c-MYC directly controls E2F1 transcription and indirectly controls its translation through activation of miR-17 and miR-20a. Adapted from [] (l) miR-263a controls cell crowding in the fly retina development, by regulating the pro-apoptotic gene head involution defective (hid) both directly and indirectly through the RAS/MAPK pathway. Adapted from []. (m) The miRNA lin-4 dampens expression oscillations of its target miRNA lin-14 through an FFL where both miRNAs are synchronously transcribed by a pulsatile source S. Adapted from []. (n) General scheme of an miRNA mediated intronic self-loop.
